Model of Crosstalk between Cold Response and Flowering Time Regulation.Arrows indicate promotion, and T bars indicate repression
Crosstalk between Cold Response and Flowering in Arabidopsis Is Mediated through the Flowering-Time Gene SOC1 and Its Upstream Negative Regulator FLC. Eunjoo Seo, et al. Plant Cell. 2009 Oct;21(10):3185-3197. PMC2782271, Figure 8

Model of Crosstalk between Cold Response and Flowering Time Regulation.Arrows indicate promotion, and T bars indicate repression. In cold early spring or fall, the expression of CBF genes is activated by the cold signal, and the increased CBFs activate FLC expression, which eventually delays flowering time. By contrast, in warm late spring, floral induction occurs and the increased SOC1, GI, FVE, and FPA suppress the CBF-dependent cold response pathway.

Text mining of the figure suggests these Homo sapiens genes: GNAT2, TRIM9, GNAT3, GNAI3, GNAT1, GNAO1, GNAI2, GNAZ, GNAI1
